# AARS2
Organism: Homo sapiens

Complexes listed under this subunit:
- AARS2 x4 [PDB; PDB:6nly, PDB:6now, PDB:6nlq]